# TRPC1
Type: protein
Organism: Homo sapiens
Identifier: P48995
Protein name: Short transient receptor potential channel 1

Curated causal relations that act on it:
1. PRKCD (Protein kinase C delta type) up-regulates the activity of TRPC1 by phosphorylation.
  Evidence (PMID 32627185; Homo sapiens): Taken together, these results indicate that store depletion induces interactions between TRPC1 and PKCδ in VSMCs, and that these interactions cause PKCδ‐dependent phosphorylation of TRPC1.